# MYT1 (myelin transcription factor 1)

Organism: Homo sapiens
Source: CollecTRI2
Regulator class: DNA-binding transcription factor
Content: signed links from curated resources and from text mining of abstracts (ExTRI2); counts in brackets are statements of an increase or a decrease

Activated targets (6):
- PLP1 (proteolipid protein 1): ExTRI2; PMID 12356912, 8530187, 1280325
- DNMT1 (DNA methyltransferase 1): ExTRI2; PMID 30620902
- BDNF (brain derived neurotrophic factor): ExTRI2; PMID 28303373
- GCG (glucagon): GEREDB; PMID 18394599
- OPALIN (oligodendrocytic myelin paranodal and inner loop protein): ExTRI2; PMID 17442045
- NEUROG3 (neurogenin 3): GEREDB; PMID 18394599

Repressed targets (10):
- CCNB1 (cyclin B1): ExTRI2; PMID 18378775, 10504341, 16924665
- CDK1 (cyclin dependent kinase 1): ExTRI2 (2 up, 16 down); PMID 15842198, 35237831, 23241949, 10504341, 31594837, 20362450, 16924665, 30190546 and 9 more
- CDK2 (cyclin dependent kinase 2): ExTRI2; PMID 14742443
- EGLN3 (egl-9 family hypoxia inducible factor 3): ExTRI2; PMID 33038325
- MYT1L (myelin transcription factor 1 like): ExTRI2; PMID 17928203
- RARA (retinoic acid receptor alpha): ExTRI2; PMID 28612832
- RARB (retinoic acid receptor beta): ExTRI2 (0 up, 2 down); PMID 28612832, 27358179
- RARG (retinoic acid receptor gamma): ExTRI2; PMID 28612832
- ST18 (ST18 C2H2C-type zinc finger transcription factor): ExTRI2; PMID 17928203
- YAP1 (Yes1 associated transcriptional regulator): ExTRI2, SIGNOR (0 up, 6 down); PMID 30312684

Targets with no sign in the literature, given a positive sign by the database's default rules (8):
- AQP2 (aquaporin 2): ExTRI2; PMID 19996160
- AQP3 (aquaporin 3 (Gill blood group)): ExTRI2; PMID 19996160
- ARX (aristaless related homeobox): ExTRI2; PMID 30620902
- CCNB2 (cyclin B2): ExTRI2; PMID 18378775
- CD46 (CD46 molecule): ExTRI2; PMID 26607952
- CDC25C (cell division cycle 25C): ExTRI2; PMID 32518522
- MSLN (mesothelin): ExTRI2; PMID 20083600
- PTEN (phosphatase and tensin homolog): ExTRI2; PMID 24828497
